Curated chemical-gene interactions, Comparative Toxicogenomics Database
Organism: Pimephales promelas

The compound affects the expression of mRNA:
- ABCB11, ABCC2, ABHD4, ACANA, ADD3A, ADGRG4, AEP1, AGT, AHR2, AHSG2, AIFM2, AIFM4, AKR1B1.1, AMPD3B, APH1B, ASB12B, ATXN2, BSCL2L, C3A.2, CCNB2, CCR9A, CCSAP, CDK1, CDK2, CENPF, CEP85, CES3, CHKA, CKAP2, CKS1B, CMBL, COMTD1, COPB2, COX4I1L, COX8B, CREBRF, CRP7, CYB5R2, CYP1A1, CYP24A1, CYP2AA12, CYP3A65, CYTL1, DDX39AA, DHDH.1, DHRS13A.2, DHRS13L1, DLX2B, DNAJC4, DPF3, DPYS, DSC2L, EBP, ELOVL8A, ENTPD8, ESCO2, F5, FABP10A, FADS2, FAIM2B, FBXO22, FCER1G, FCGBP, FKBP1AA, FKBP9, FN1B, FRRS1, FTH1A, G6PD, GCH2, GPC1, GPR37L1B, GPX1A, GPX3, GRAMD3, GRHPRB, GRIN2DA, GSR, GSTA.1, GSTO1, GSTP1, GYG1A, H2AX, H6PD, HIF1AL, HMGA1A, HNRNPC, HPDA, HRC, HSD11B1LB, IQGAP3, IRS2B, KCNJ1A.1, KEAP1B, LONRF1L, LRP8, LRRC58B, MAO, MASP2, MAT2AA, MCOLN3A, MGST3B, MHC1UBA, MKNK2B, MXI1, NDC80, NDUFA8, NR3C2, NR5A5, NT5C3, NUSAP1, OCIAD2, ODC1, OLFM4, OPN3, ORAI1A, PARP14RS1, PCOLCEB, PDK2A, PER1A, PGLYRP2, PHOSPHO1, PKD1, PKLR, PKP3A, PLIN2, PLPP2A, PMELA, PNPLA3, PORB, PPP1R14AB, PPP1R21, PRELID3B, PROCA1, PSMA8, PYGL, RAB12, RAB20, RBP4L, RC3H2, RGN, RORAB, RPL12, RPL29, RPL39, RPS11, RRBP1A, SEMA6A, SERPINF1, SERPINF2B (PMID 39842856)
- SERPINH1B, SESN1, SIS, SLC22A7A, SLC25A33, SLC2A15B, SLC43A2B, SLC48A1A, SLC51A, SLC7A10B, SLC7A5, SLCO1C1, SMYD4, SPINK2.1, TACC3, TAT, TBXAS1, TDH, TFA, TGFB1I1, TMEM97, TRHR2, TXLNBA, TXN, UGT1A7, UGT5B4, VWA7, ZDHHC7, ZRANB1B (PMID 39842856)
- NR5A2 (PMID 37451416)

The compound results in increased expression of mRNA:
- AHR2, ALAS1, ARHGAP5, ARNT, ELK1, EPHA2B, GAPDH, GTF2E2, HMBSA, HSPA9, JAK1, LIPCA, MAPK1, MAT1A, MYOG, NCOA3, NR1H4, NR2C2, ONECUT1, POU2F1B, PTPRC, PUF60A, SF3B4, SIPA1L2, SLC11A2, SMAD4A, SOS1, TCF7L2, TP63 (PMID 37451416)

The compound results in decreased expression of mRNA:
- DIO2, ESRRB, THBS2B, TTR (PMID 37451416)

Effects on cell and tissue processes:
- [the compound affects amino acid metabolic process] which affects the abundance of Threonine, in Gills (PMID 37451416)
- [the compound affects amino acid metabolic process] which results in decreased abundance of Alanine, in Liver (PMID 37451416)
- [the compound affects amino acid metabolic process] which results in decreased abundance of Arginine, in Gills (PMID 37451416)
- [the compound affects amino acid metabolic process] which results in decreased abundance of Cysteine, in Gills (PMID 37451416)
- [the compound affects amino acid metabolic process] which results in decreased abundance of Leucine, in Liver (PMID 37451416)
- [the compound affects amino acid metabolic process] which results in decreased abundance of Lysine, in Liver (PMID 37451416)
- [the compound affects amino acid metabolic process] which results in decreased abundance of Phenylalanine, in Liver (PMID 37451416)
- [the compound affects amino acid metabolic process] which results in decreased abundance of Phenylalanine, in Gills (PMID 37451416)
- [the compound affects amino acid metabolic process] which results in decreased abundance of Serine, in Gills (PMID 37451416)
- [the compound affects amino acid metabolic process] which results in decreased abundance of Valine, in Liver (PMID 37451416)
- [the compound affects amino acid metabolic process] which results in increased abundance of Alanine, in Gills (PMID 37451416)
- [the compound affects amino acid metabolic process] which results in increased abundance of Arginine, in Liver (PMID 37451416)
- [the compound affects amino acid metabolic process] which results in increased abundance of Aspartic Acid, in Liver (PMID 37451416)
- [the compound affects amino acid metabolic process] which results in increased abundance of Cystathionine, in Liver (PMID 37451416)
- [the compound affects amino acid metabolic process] which results in increased abundance of Glutamates, in Liver (PMID 37451416)
- [the compound affects amino acid metabolic process] which results in increased abundance of Glutamine, in Liver (PMID 37451416)
- [the compound affects amino acid metabolic process] which results in increased abundance of Homocysteine, in Liver (PMID 37451416)
- [the compound affects amino acid metabolic process] which results in increased abundance of Isoleucine, in Liver (PMID 37451416)
- [the compound affects amino acid metabolic process] which results in increased abundance of Isoleucine, in Gills (PMID 37451416)
- [the compound affects amino acid metabolic process] which results in increased abundance of Leucine, in Gills (PMID 37451416)
- [the compound affects amino acid metabolic process] which results in increased abundance of Lysine, in Gills (PMID 37451416)
- [the compound affects amino acid metabolic process] which results in increased abundance of Methionine, in Liver (PMID 37451416)
- [the compound affects amino acid metabolic process] which results in increased abundance of Methionine, in Gills (PMID 37451416)
- [the compound affects amino acid metabolic process] which results in increased abundance of methionine sulfoxide, in Liver (PMID 37451416)
- [the compound affects amino acid metabolic process] which results in increased abundance of methionine sulfoxide, in Gills (PMID 37451416)
- [the compound affects amino acid metabolic process] which results in increased abundance of Proline, in Liver (PMID 37451416)
- [the compound affects amino acid metabolic process] which results in increased abundance of Pyrrolidonecarboxylic Acid, in Liver (PMID 37451416)
- [the compound affects amino acid metabolic process] which results in increased abundance of Serine, in Liver (PMID 37451416)
- [the compound affects amino acid metabolic process] which results in increased abundance of Taurine, in Gills (PMID 37451416)
- [the compound affects amino acid metabolic process] which results in increased abundance of Threonine, in Liver (PMID 37451416)
- [the compound affects amino acid metabolic process] which results in increased abundance of Tyrosine, in Liver (PMID 37451416)
- [the compound affects amino acid metabolic process] which results in increased abundance of Valine, in Gills (PMID 37451416)
- [the compound affects choline metabolic process] which results in decreased abundance of Choline, in Gills (PMID 37451416)
- [the compound affects choline metabolic process] which results in increased abundance of Choline, in Liver (PMID 37451416)
- [the compound affects glucose metabolic process] which affects the abundance of Glucose, in Gills (PMID 37451416)
- [the compound affects glucose metabolic process] which results in increased abundance of Glucose, in Liver (PMID 37451416)
- [the compound affects glycerol metabolic process] which results in increased abundance of Glycerol, in Liver (PMID 37451416)
- the compound affects lactate metabolic process, in Liver (PMID 37451416)
- the compound affects lactate metabolic process, in Gills (PMID 37451416)
- the compound affects malate metabolic process, in Liver (PMID 37451416)
- the compound affects malate metabolic process, in Gills (PMID 37451416)
- [the compound affects metabolic process] which results in increased abundance of Citric Acid, in Gills (PMID 37451416)
- [the compound affects phospholipid metabolic process] which results in decreased abundance of Glycerylphosphorylcholine, in Liver (PMID 37451416)
- [the compound affects phospholipid metabolic process] which results in decreased abundance of Glycerylphosphorylcholine, in Gills (PMID 37451416)
- [the compound affects phospholipid metabolic process] which results in decreased abundance of Phosphorylcholine, in Liver (PMID 37451416)
- [the compound affects S-adenosylhomocysteine metabolic process] which results in decreased abundance of S-Adenosylhomocysteine, in Gills (PMID 37451416)
- [the compound affects S-adenosylhomocysteine metabolic process] which results in increased abundance of S-Adenosylhomocysteine, in Liver (PMID 37451416)

Compound: N-(1,3-dimethylbutyl)-N'-phenyl-p-phenylenediamine quinone (MeSH C000729973)
